Candidate Homo sapiens genes, from OCR of the figure and alias matching: TNF, CRIP3, TLR4, MLKL, TLR3
Candidate Mus musculus genes, from OCR of the figure and alias matching: Tnf, Crip3, Tlr4, Mlkl, Tlr3

Caption: Diagram of the necroptosis signaling pathway. Necroptosis can be initiated by TNF, INF, DAI and viruses.Activated RIP1 phosphorylates RIP3 and forms a necrosis complex, the necrosome. Activated RIP3 phosphorylates MLKL, inducing oligomerization. The oligomerized MLKL translocates to the plasma membrane to form pores, causing cell death. MLKL: Mixed lineage kinase domain-like protein; RIP: receptor-interacting protein kinase; TLR: Toll-like receptor; TNF: tumor necrosis factor; TNFR1: tumor necrosis factor receptor 1.
Paper: Research trends, hot spots and prospects for necroptosis in the field of neuroscience. Wei-Tao Yan, et al. Neural Regen Res. 2021 Aug;16(8):1628-1637. PMC8323674, F1
Pathway figure: Research trends, hot spots and prospects for necroptosis in the field of neuroscience
